Iopentol (USAN/INN)
KEGG drug D04582

[Properties]
Formula: C20H28I3N3O9
Exact mass: 834.8960
Mol weight: 835.16

[Efficacy]
Diagnostic aid (radiopaque medium)

[Interactions]
Drug interaction

[Classification]
Anatomical Therapeutic Chemical (ATC) classification > V VARIOUS > V08 CONTRAST MEDIA > V08A X-RAY CONTRAST MEDIA, IODINATED > V08AB Watersoluble, nephrotropic, low osmolar X-ray contrast media > V08AB08 Iopentol

[Comment]
ATC code: V08AB08

[Cross-references]
CAS: 89797-00-2
PubChem: 47206426
LigandBox: D04582
NIKKAJI: J25.830J
